Atrazine degradation (SABIO-RK pathway)
Class: Xenobiotics Biodegradation and Metabolism

1. O2 + 2 Atrazine <-> 2 Acetone + 2 Deisopropylatrazine
2. O2 + 2 Atrazine <-> 2 Acetaldehyde + 2 Deethylatrazine
3. H2O + Atrazine <-> HCl + Hydroxyatrazine
4. H2O + Cyromazine <-> NH3 + N-Cyclopropylammeline
5. ATP + Urea + Hydrogencarbonate <-> ADP + Phosphate + Urea-1-carboxylate
   urea carboxylase (EC 6.3.4.6): Oleomonas sagaranensis
6. H2O + Melamine <-> NH3 + 2-Hydroxy-4,6-diamino-1,3,5-triazine
7. O2 + 2 Deisopropylatrazine <-> 2 Acetaldehyde + 2 Deisopropyldeethylatrazine
8. H2O + Deisopropylatrazine <-> HCl + Deisopropylhydroxyatrazine
9. O2 + 2 Deethylatrazine <-> 2 Acetone + 2 Deisopropyldeethylatrazine
10. H2O + Hydroxyatrazine <-> Ethylamine + N-Isopropylammelide
   hydroxydechloroatrazine ethylaminohydrolase (EC 3.5.4.43): Pseudomonas sp. atzB (P95442)
11. H2O + N-Cyclopropylammeline <-> NH3 + N-Cyclopropylammelide
12. H2O + Urea-1-carboxylate <-> 2 CO2 + 2 NH3
13. H2O + 2-Hydroxy-4,6-diamino-1,3,5-triazine <-> NH3 + 2,4-Dihydroxy-6-amino-1,3,5-triazine
14. H2O + Deisopropyldeethylatrazine <-> NH3 + 2-Chloro-4-hydroxy-6-amino-1,3,5-triazine
15. H2O + Deisopropylhydroxyatrazine <-> NH3 + 2,4-Dihydroxy-6-(N'-ethyl)amino-1,3,5-triazine
16. H2O + N-Isopropylammelide <-> 2-Aminopropane + Cyanuric acid
17. H2O + N-Cyclopropylammelide <-> Cyanuric acid + Cyclopropylamine
18. H2O + 2,4-Dihydroxy-6-amino-1,3,5-triazine <-> NH3 + Cyanuric acid
19. H2O + 2-Chloro-4-hydroxy-6-amino-1,3,5-triazine <-> HCl + 2,4-Dihydroxy-6-amino-1,3,5-triazine
20. H2O + 2,4-Dihydroxy-6-(N'-ethyl)amino-1,3,5-triazine <-> Ethylamine + Cyanuric acid
21. 2 H2O + Cyanuric acid <-> Dihydrogen carbonate + Biuret
22. H2O + Biuret <-> NH3 + Urea-1-carboxylate
   biuret amidohydrolase (EC 3.5.1.84): Rhizobium leguminosarum biuH (Q1M7F4)
23. H2O + Biuret <-> CO2 + NH3 + Urea
24. H2O + Urea <-> CO2 + 2 NH3
   urease (EC 3.5.1.5): Canavalia ensiformis P07374; Enterobacter aerogenes ureC (P18314), ureB (P18315), ureA (P18316); Helicobacter pylori ureA (P14916), ureB (P69996); Lactobacillus fermentum; Oryza sativa; Streptococcus salivarius ureC (P50047), ureA (Q55053), ureB (Q55054)
   inhibitors (-): Mn2+
   cofactors: Ni2+
25. Urea <-> H2O + Cyanamide
   cyanamide hydratase (EC 4.2.1.69): Myrothecium verrucaria CAH (P22143); Saccharomyces cerevisiae DDI2 (P0CH63)
   inhibitors (-): Cyanide